Pathway figure: Molecular pathways regulating breast cancer stem cells (CSCs)
Paper: Molecular characterization and targeted therapeutic approaches in breast cancer. Angela Toss, et al. Breast Cancer Res. 2015;17(1):60. PMC4407294, F2
Automatic matches of the figure's words to Homo sapiens gene names (unchecked): EGFR, SMO, CXCR2, CXCR1, SRC, PTEN, STAT3, RELA, CTNNB1

Caption: Molecular pathways regulating breast cancer stem cells (CSCs). Akt represents a central hub in the Wnt/β-catenin and phosphoinositide 3-kinase (PI3K) signaling pathways. Upstream of Akt is the phosphatase and tensin homolog (PTEN) tumor suppressor. Loss of PTEN results in Akt activation and thus the activation of the Wnt/β-catenin pathway through the Akt-mediated phosphorylation of glycogen synthase kinase 3-beta (GSK3-β) and nuclear translocation of β-catenin. Through autocrine, juxtacrine, and paracrine mechanisms, secreted Hedgehog (Hh) interacts with the 12 trans-membrane Patched 1 (PTCH) receptor, de-repressing the 7 trans-membrane Smoothened (SMO) protein and allowing its translocation to the cilia. Activated SMO promotes a signaling cascade resulting in activation of the GLI transcription factors and thus in upregulation of genes that regulate cellular differentiation, proliferation, and survival. Four different Notch receptors (Notch 1, Notch 2, Notch 3, and Notch 4) interact with five ligands (Delta-like 1, Delta-like 3, Delta-like 4, Jagged 1, and Jagged 2) expressed on neighboring cells. The interaction between ligand and the extracellular domain of Notch receptor triggers the cleavage by gamma-secretase and the release of the Notch intracellular domain (NICD), which translocates into the nucleus and associates with transcription factors regulating Notch target genes expression. The interaction between CXCR1/2 and interleukin (IL)-8 increases CSC self-renewal. HER2 regulates CSCs through the activation of the Wnt/β-catenin pathway, and loss of PTEN results in the downstream activation of the Wnt/β-catenin signaling. The activation of an inflammatory loop involving IL-6 and IL-8 has been shown to determine PTEN suppression and thus the resistance to HER2-targeting agents. IkB, kinase B inhibitor; p50, protein 50; Src, rous sarcoma oncogene cellular homolog; Stat3, signal transducer and activator of transcription 3.
